SALL4 (spalt like transcription factor 4)
Homo sapiens, HTRIdb

Content: experimentally verified transcription factor binding to human genes, grouped by technique and paper

Chromatin Immunoprecipitation, PMID 21526180 (1):
ABCA3
